Organism: Saccharomyces cerevisiae S288C
EC: 2.1.2.3; 3.5.4.10

## Reactions catalysed
Tetrahydrofolic acid + FAICAR => 10-Formyltetrahydrofolate + 1-(5'-Phosphoribosyl)-5-amino-4-imidazolecarboxamide

Enzyme or complex: phosphoribosylaminoimidazolecarboxamide formyltransferase (Bifunctional purine biosynthesis protein ADE17, ADE17, UniProt P38009)